GPR4-LPAR1 complex
Homo sapiens, CORUM

Functions: G protein-coupled receptor signaling pathway; lysophosphatidic acid receptor activity
Cell line: HEK293 cells
Purification: beta galactosidase complementation
Reference: PMID 17023202

Subunits (2):
- GPR4 (G protein-coupled receptor 4): G-protein coupled receptor 4
- LPAR1 (lysophosphatidic acid receptor 1): Lysophosphatidic acid receptor 1
